Organism: Homo sapiens

Regulation collected from pathway and interaction resources:
AR (Androgen receptor) regulates transcription of [this gene product] [HTRIdb; PMID 20610535]
FOXP3 (Forkhead box protein P3) regulates transcription of [this gene product] [HTRIdb; PMID 20554955]

Intercellular roles and location: intracellular
NetPath pathways: Thymic stromal lymphopoietin (TSLP)

Target: DNAH7
Identifier: Q8WXX0
Protein name: Dynein axonemal heavy chain 7